Pathway figure: Smoothened-Dependent and -Independent Hedgehog Signaling Pathway in Tumorigenesis
Paper: The Role of Smoothened-Dependent and -Independent Hedgehog Signaling Pathway in Tumorigenesis. Jian Yi Chai, et al. Biomedicines. 2021 Sep;9(9):1188. PMC8466551, F4

Caption: A simplified illustration of Smoothened (SMO)-dependent glioma-associated oncogene homolog (GLI) regulation in the context of hedgehog (Hh) pathway mutations. (A) Under physiological conditions in adult tissues, Patched1 (PTCH1) functions by inhibiting SMO, which represses GLI function and prevents its translocation into the nucleus to activate target genes transcriptionally. (B) However, in cancer cells, loss of heterozygosity (LOH) of PTCH1 alleles results in the formation of a nonfunctional truncated PTCH1 protein. Consequently, this results in the constitutive activation of SMO, which promotes GLI activation and its translocation into the nucleus to activate Hh target genes transcriptionally. (C) Alternatively, constitutively active SMO M1/M2 mutants resistant to PTCH1 inhibition or inhibition by SMO inhibitors promote the sustained activation of GLI and its subsequent translocation into the nucleus to transcriptionally activate Hh target genes. Bar-headed arrow: inhibition; dotted bar-headed arrow: loss of inhibition; triangle-headed arrow: activation; dotted triangle-headed arrow: inactivation.
